One subsystem of iJB785, a genome-scale metabolic model of Synechococcus elongatus PCC 7942: 20 reactions and 20 genes.

1. UTP-glucose-1-phosphate uridylyltransferase (irreversible), EC 2.7.7.9, 2.7.7.64
   D-Glucose 1-phosphate + H+ + UTP <=> Diphosphate + UDPglucose  (cytosol)
   Genes: SYNPCC7942_RS10005

2. UDPglucose 4-epimerase, EC 5.1.3.2
   UDPglucose <=> UDPgalactose  (cytosol)
   Genes: SYNPCC7942_RS01630

3. UDPglucose 6-dehydrogenase, EC 1.1.1.22
   H2O + 2 NAD+ + UDPglucose => 3 H+ + 2 NADH + UDP-D-glucuronate  (cytosol)
   Genes: SYNPCC7942_RS05000

4. UDP-D-glucuronate decarboxylase, EC 4.1.1.35
   H+ + UDP-D-glucuronate => CO2 + UDP-D-xylose  (cytosol)
   Genes: SYNPCC7942_RS05885

5. Glucose-1-phosphate thymidylyltransferase, EC 2.7.7.24
   DTTP + D-Glucose 1-phosphate + H+ => DTDPglucose + Diphosphate  (cytosol)
   Genes: SYNPCC7942_RS10650

6. DTDPglucose 4,6-dehydratase, EC 4.2.1.46
   DTDPglucose => DTDP-4-dehydro-6-deoxy-D-glucose + H2O  (cytosol)
   Genes: SYNPCC7942_RS10645

7. DTDP-4-dehydrorhamnose 3,5-epimerase, EC 5.1.3.13
   DTDP-4-dehydro-6-deoxy-D-glucose => DTDP-4-dehydro-6-deoxy-L-mannose  (cytosol)
   Genes: SYNPCC7942_RS10635 or SYNPCC7942_RS00290

8. DTDP-4-dehydrorhamnose reductase, EC 1.1.1.133
   DTDP-4-dehydro-6-deoxy-L-mannose + H+ + NADPH => DTDP-L-rhamnose + NADP+  (cytosol)
   Genes: SYNPCC7942_RS10640

9. Mannose 1 phosphate guanylyltransferase, EC 2.7.7.13
   GTP + H+ + D-Mannose 1-phosphate => GDP-D-mannose + Diphosphate  (cytosol)
   Genes: SYNPCC7942_RS08205

10. GDP-D-mannose dehydratase, EC 4.2.1.47
   GDP-D-mannose => GDP-4-dehydro-6-deoxy-D-mannose + H2O  (cytosol)
   Genes: SYNPCC7942_RS06860

11. GDP-L-fucose synthase, EC 1.1.1.271
   GDP-4-dehydro-6-deoxy-D-mannose + H+ + NADPH => GDP-L-fucose + NADP+  (cytosol)
   Genes: SYNPCC7942_RS08655

12. Alpha-D-glucose cytidylyltransferase, EC 2.7.7.33
   CTP + D-Glucose 1-phosphate + H+ => CDP-glucose + Diphosphate  (cytosol)
   Genes: SYNPCC7942_RS00310

13. CDP glucose 4 6 dehydratase, EC 4.2.1.45
   CDP-glucose => CDP-4-dehydro-6-deoxy-D-glucose + H2O  (cytosol)
   Genes: SYNPCC7942_RS00305

14. Phosphomannomutase, EC 5.4.2.8
   D-Mannose 1-phosphate <=> D-Mannose 6-phosphate  (cytosol)
   Genes: SYNPCC7942_RS06495

15. Mannose-6-phosphate isomerase, EC 5.3.1.8
   D-Mannose 6-phosphate <=> D-Fructose 6-phosphate  (cytosol)
   Genes: SYNPCC7942_RS08205

16. N-acetylglucosamine kinase, EC 2.7.1.59
   N-Acetyl-D-glucosamine + ATP => N-Acetyl-D-glucosamine 6-phosphate + ADP + H+  (cytosol)
   Genes: SYNPCC7942_RS10700

17. N-acetylmannosamine 6-phosphate epimerase, EC 5.1.3.9
   N-Acetyl-D-mannosamine 6-phosphate <=> N-Acetyl-D-glucosamine 6-phosphate  (cytosol)
   Genes: SYNPCC7942_RS12525

18. N-acetylglucosamine-6-phosphate deacetylase, EC 3.5.1.25
   N-Acetyl-D-glucosamine 6-phosphate + H2O => Acetate + D-Glucosamine 6-phosphate  (cytosol)
   Genes: SYNPCC7942_RS02250

19. 1,6-anhydrous-N-Acetylmuramate kinase
   1,6-anhydrous-N-Acetylmuramate + ATP + H2O => N-acetylmuramate 6-phosphate + ADP + H+  (cytosol)
   Genes: SYNPCC7942_RS05610

20. N-acetylmuramate 6-phosphate hydrolase, EC 4.2.1.126
   N-acetylmuramate 6-phosphate + H2O => N-Acetyl-D-glucosamine 6-phosphate + D-Lactate  (cytosol)
   Genes: SYNPCC7942_RS13120

Genes: SYNPCC7942_RS01630, SYNPCC7942_RS10005, SYNPCC7942_RS10650, SYNPCC7942_RS08205, SYNPCC7942_RS00310, SYNPCC7942_RS06495, SYNPCC7942_RS10640, SYNPCC7942_RS10645, SYNPCC7942_RS10635, SYNPCC7942_RS00290, SYNPCC7942_RS05885, SYNPCC7942_RS05000, SYNPCC7942_RS06860, SYNPCC7942_RS08655, SYNPCC7942_RS00305, SYNPCC7942_RS10700, SYNPCC7942_RS12525, SYNPCC7942_RS02250, SYNPCC7942_RS05610, SYNPCC7942_RS13120

Subsystem: Nucleotide sugar metabolism